Pathway figure: Action of metformin
Paper: Metformin: A therapeutic opportunity in breast cancer. Ana M. Gonzalez-Angulo, et al. Clin Cancer Res. ;16(6):1695-1700. PMC2840206, F1
Text mining of the figure suggests these Mus musculus genes: Pten, Fas, Acc

Caption: Mechanisms of action of metformin. Metformin appears to exert its cell growth-inhibitory effects through two distinct mechanisms. A direct mechanism that inhibits the mTOR pathway and an indirect mechanism depending on insulin levels. Metformin activates adenosine monophosphate activated protein kinase (AMPK), the cellular energy sensor. Activation of AMPK leads to suppression of many of the processes highly dependent on ATP, such as gluconeogenesis, protein, fatty acid, and cholesterol biosynthesis. It inhibits transcription of gluconeogenesis genes in the liver and increases glucose uptake in skeletal muscle. This appears to reduce the levels of circulating glucose, increase insulin sensitivity, and reduce the hyperinsulinemia associated with insulin resistance.In the cancer cell, the mammalian target of rapamycin (mTOR) signaling pathway promotes cell growth and proliferation by interplay of two opposing upstream pathways involving the Akt pathway, which signals availability of nutrients, and the AMPK pathway, which signals lack of energy. TOR complex 1 (TORC1), directly regulates cell growth and contains raptor (regulatory associated protein of mTOR) and PRAS40 (proline-rich Akt substrate of 40 kDa), which represses mTOR activity. There are two types of input that activateTORC1: increased availability of amino acids at the cellular level, and activated insulin or the related growth factor IGF1 signaling. They activate phosphatidylinositol-3-kinase (PI3K) which switches on Akt. TORC1 is stimulated by the active, GTP-bound form of the Rheb, and immediately upstream of Rheb is the TSC1:TSC2 heterodimer. TSC2 converts Rheb to its inactive Rheb:GDP form. Activation of Akt causes phosphorylation of TSC2, which is thought to inhibit its GAP activity and stimulates TORC1. On the other hand, Akt also phosphorylates PRAS40 and appears to relieve its inhibitory effect.AMPK is activated when ATP levels lower switching off the mTOR pathway over the positive effects of amino acids or growth factors via phosphorylation of TSC2 by AMPK which stimulatesits Rheb-GAP activity. Metformin and its analogs also activate AMPK in the absence of TSC2 thought Raptor phosphorylation. This effect appears to be a direct effect on mTOR kinase activity, possibly involving increased binding of 14-3-3 proteins and/or partial dissociation of PRAS40. So, the AMPK pathway exerts two inhibitory effects on mTOR via phosphorylation of TSC2 and Raptor similary to the Akt pathway, which exerts two stimulatory effects via phosphorylation of TSC2 and PRAS40.
